Relations of Homo sapiens BRF1 in Comparative Toxicogenomics Database, through Pathway Commons
Gene-to-gene relations here were derived automatically, often by joining two papers through a shared chemical. They need not mean that one gene acts on the other.

BRF1 changes the state of CASP3 [PMID 31645432].
BRF1 has its expression controlled by RUNX2 [PMID 32198086].
BRF1 is affected by (+)-catechin [PMID 24763279]; CGP 52608 [PMID 28238834]; FR900359 [PMID 37730182]; Resveratrol [PMID 12002526, 12569576]; acrolein [PMID 32845096]; aflatoxin B1 [PMID 27153756, 30157460]; benzo[a]pyrene [PMID 27901495]; benzo[e]pyrene [PMID 30157460]; bisphenol A [PMID 31601247, 32981897]; caffeine [PMID 35688186]; carmustine [PMID 15980968]; coumarin [PMID 35688186]; diazinon [PMID 22964155]; disodium selenite [PMID 18175754]; ellagic acid [PMID 12002526]; ethanol [PMID 32198086, 32418914]; glycine betaine [PMID 32418914]; iron dichloride [PMID 35984750]; methapyrilene [PMID 30157460]; ozone [PMID 32845096]; sodium arsenite [PMID 28589171, 30528433]; valproic acid [PMID 29154799].
BRF1 is in a complex with RORA.